# mmu-miR-1961

Organism: Mus musculus
Source: miRTarBase
Content: experimentally tested microRNA to target interactions; genes are those of the organism named

Weak evidence from HITS-CLIP, PMID 21258322 (9):
- Apc2 (APC regulator of WNT signaling pathway 2)
- Armc2 (armadillo repeat containing 2)
- Atp2b2 (ATPase, Ca++ transporting, plasma membrane 2)
- Cts8 (cathepsin 8)
- Gnl3l (guanine nucleotide binding protein nucleolar 3 like)
- Ifnar1 (interferon (alpha and beta) receptor 1)
- Nup214 (nucleoporin 214)
- Tnfrsf26 (tumor necrosis factor receptor superfamily, member 26)
- Zfp444 (zinc finger protein 444)

Weak evidence from HITS-CLIP, PMID 23142080 (1):
- Meis2 (Meis homeobox 2)

Weak evidence from HITS-CLIP, PMID 23597149 (3):
Mup17, Mup11, Nf2

Weak evidence from HITS-CLIP, PMID 25083871 (3):
- Fbxl14 (F-box and leucine-rich repeat protein 14)
- Lins1 (lines homolog 1)
- Msi2 (musashi RNA-binding protein 2)
